Relations of Homo sapiens WDR46 in Comparative Toxicogenomics Database, through Pathway Commons
Pathway Commons computed the links between genes from records about chemicals. Many just mean that two genes share a chemical or a treatment in the cited papers.

WDR46 has its expression controlled by INS [PMID 28628672].
WDR46 is affected by 17beta-estradiol [PMID 31614463]; 3-isobutyl-1-methyl-7H-xanthine [PMID 28628672]; FR900359 [PMID 37730182]; Lactic Acid [PMID 30851411]; Zinc deficiency [PMID 15226459]; aristolochic acid A [PMID 33212167]; atrazine [PMID 22378314]; benzo[a]pyrene [PMID 27901495]; bisphenol A [PMID 32981897]; bisphenol F [PMID 28628672]; cadmium atom [PMID 23369406]; cisplatin [PMID 27594783]; cyclosporin A [PMID 20106945]; dexamethasone [PMID 28628672]; ethyl methanesulfonate [PMID 23649840]; hydralazine [PMID 17183730]; indometacin [PMID 28628672]; methyl methanesulfonate [PMID 23649840]; perfluorononanoic acid [PMID 32588087]; ribonucleotide; temozolomide [PMID 31758290]; testosterone enanthate [PMID 17440010]; urethane [PMID 28818685]; valproic acid [PMID 17183730, 23179753, 25979313, 29154799]; zinc sulfate [PMID 15226459].